Pathway figure: Risk Factors Associated with the Clinical Outcomes of COVID-19 and Its Variants in the Context of Cytokine Storm and Therapeutics/Vaccine Development Challenges
Paper: Risk Factors Associated with the Clinical Outcomes of COVID-19 and Its Variants in the Context of Cytokine Storm and Therapeutics/Vaccine Development Challenges. John Hanna, et al. Vaccines (Basel). 2021 Aug;9(8):938. PMC8402745, F2
Text mining of the figure suggests these Homo sapiens genes: ACE2, TMPRSS2, CAT, DPP4

Caption: (a). Coronavirus structure. The coronavirus structure includes the (+) ssRNA genome contained within the nucleocapsid surrounded by an envelope. The envelope contains envelope (E) protein, membrane (M) protein, and spike (S) protein that has two subunits, S1 and S2 (Li, 2016). The envelope protein (E), the third of four structural proteins, plays a role in the assembly and release of the virus. The membrane protein (M) promotes membrane curvature and viral assembly. S1 contains the RBD and is responsible for binding to the host’s cellular receptor, while S2 aids in the fusion and entrance process of the virus into the cell. The nucleocapsid protein (N) is contained within the envelope, and it supports viral replication by packaging the genome into the virion particle and antagonizing IFN-mediated host immunity. (b). General life cycle of a coronavirus. (1) the virus binds via the S1 subunit receptor-binding domain to the appropriate receptor (shown in (c) for each respective coronavirus) and enters the cell either through direct fusion with the cell membrane or through the endocytosis/endosomal pathway, as shown in the figure. Note that the figure depicts the alveolar membrane, as coronavirus receptors are predominantly found on the alveolar membrane in the lower respiratory tract. The end result of receptor binding and entry is release of the +ssRNA viral genome in the host cell cytoplasm. (2) The +ssRNA can be directly translated by host cell ribosomes. Translation of early proteins occurs first, producing a polypeptide chain that needs to be cleaved to be activated. (3) The polypeptide chains produced in translation are cleaved and activated in a step called proteolysis. One of the activated proteins produced includes replicase. (4) An RNA replicase-transcriptase complex forms to create -ssRNA strands from the +ssRNA. The -ssRNA strands are used as templates to create more genomic +ssRNA, which can be packaged into virions and also (5) translated to produce late viral proteins. The late viral proteins include structural proteins S, M, and E, which are incorporated into the virion in virion assembly (6). (7) The virions then exit the host cell through budding. (c). Coronavirus receptor binding and entry: SARS-CoV-1, MERS-CoV, and SARS-CoV-2. SARS-CoV-1, MERS-CoV, and SARS-CoV-2 differ in receptor type, receptor-ligand affinity, and downstream effects. This figure depicts the alveolar epithelial membrane. Both SARS-CoV-1 and -2 bind to ACE-2 receptor in the alveolar epithelial membrane. The RBD residues in the S glycoprotein of SARS-CoV-2 binds to the ACE2 receptor with 10 to 20 times higher affinity when compared to that of SARS-CoV-1. The difference in RBD affinity for the ACE2 receptor is demonstrated in the figure with a bigger arrow showing SARS-CoV-2 binding to the ACE2 receptor versus SARS-CoV-1 binding the ACE2 receptor. MERS-CoV binds to the DPP4 receptor. DPP4 receptors show a preferential spatial location in Alveolar epithelial cells (depicted in the figure above), vascular endothelium (lymphatics), and pleural mesothelia; thus, MERS is characterized as a lower respiratory tract disease. All three of the depicted coronaviruses can release the RNA viral genome into the cell via (a) membrane fusion mediated by protein TMPRSS2 or (b) endocytosis and the endosomal pathway mediated by CAT B/L. Downstream effects of SARS-CoV-1 and -2 are similar, including increased activation of the NF-κB pathway, increased cytokines including IL-6 promoting inflammation, and accumulation of angiotensin II due to reduced ACE2 receptor availability []. The downstream cellular effects of MERS-CoV are not well characterized.
